NAD(+) biosynthesis in Limosilactobacillus reuteri subsp. reuteri (strain JCM 1112) (Lactobacillus reuteri)

Class: Cofactor biosynthesis

Sub-pathway: NAD(+) from deamido-NAD(+) (ammonia route)
Step 1 of 1: NH(3)-dependent NAD(+) synthetase, gene nadE (LAR_0273), UniProt B2G5Q7, EC 6.3.1.5
  deamido-NAD(+) + NH4(+) + ATP = AMP + diphosphate + NAD(+) + H(+) [RHEA:21188]
  Function: Catalyzes the ATP-dependent amidation of deamido-NAD to form NAD. Uses ammonia as a nitrogen source.
  Evidence for the pathway: by sequence model
